Reaction: C20911 <=> C20912
KEGG reaction R10885

[Equation]
C20911 <=> C20912

[Compounds]
- C20911 (C20911, C10H13NO8)
- C20912 (C20912, C10H16N2O7)

[Pathways]
- Monobactam biosynthesis (map00261)
- Biosynthesis of secondary metabolites (map01110)

[Comment]
- proposed pathway
- unclear reaction
